sodium aescinate
Mus musculus, Comparative Toxicogenomics Database, MeSH C584713

Sodium aescinate results in decreased expression of protein:
- Aifm2, Fth1, Gpx4, Nfe2l2, Slc7a11 (PMID 38364601)

Sodium aescinate results in increased expression of protein:
- Acsl4, Tfrc (PMID 38364601)

Sodium aescinate results in increased expression of:
- Havcr1 (PMID 38364601)

Interactions in context:
- Dimethyl Fumarate inhibits the reaction [sodium aescinate results in decreased expression of GPX4 protein] (PMID 38364601)
- Sodium Selenite inhibits the reaction [sodium aescinate results in decreased expression of GPX4 protein] (PMID 38364601)
- Dimethyl Fumarate inhibits the reaction [sodium aescinate results in increased expression of HAVCR1] (PMID 38364601)
- ferrostatin-1 inhibits the reaction [sodium aescinate results in increased expression of HAVCR1] (PMID 38364601)
- Sodium Selenite inhibits the reaction [sodium aescinate results in increased expression of HAVCR1] (PMID 38364601)
- Dimethyl Fumarate inhibits the reaction [sodium aescinate results in decreased expression of NFE2L2 protein] (PMID 38364601)

Effects on cell and tissue processes:
- Dimethyl Fumarate inhibits the reaction [[sodium aescinate affects creatinine metabolic process] which results in increased abundance of Creatinine], in Serum (PMID 38364601)
- ferrostatin-1 inhibits the reaction [[sodium aescinate affects creatinine metabolic process] which results in increased abundance of Creatinine], in Serum (PMID 38364601)
- [sodium aescinate affects creatinine metabolic process] which results in increased abundance of Creatinine, in Serum (PMID 38364601)
- Sodium Selenite inhibits the reaction [[sodium aescinate affects creatinine metabolic process] which results in increased abundance of Creatinine], in Serum (PMID 38364601)
- Dimethyl Fumarate inhibits the reaction [[sodium aescinate affects cysteine metabolic process] which results in decreased abundance of Cysteine], in Kidney (PMID 38364601)
- ferrostatin-1 inhibits the reaction [[sodium aescinate affects cysteine metabolic process] which results in decreased abundance of Cysteine], in Kidney (PMID 38364601)
- [sodium aescinate affects cysteine metabolic process] which results in decreased abundance of Cysteine, in Kidney (PMID 38364601)
- Sodium Selenite inhibits the reaction [[sodium aescinate affects cysteine metabolic process] which results in decreased abundance of Cysteine], in Kidney (PMID 38364601)
- Dimethyl Fumarate inhibits the reaction [[sodium aescinate affects glutathione metabolic process] which results in decreased abundance of Glutathione], in Kidney (PMID 38364601)
- ferrostatin-1 inhibits the reaction [[sodium aescinate affects glutathione metabolic process] which results in decreased abundance of Glutathione], in Kidney (PMID 38364601)
- [sodium aescinate affects glutathione metabolic process] which results in decreased abundance of Glutathione, in Kidney (PMID 38364601)
- Sodium Selenite inhibits the reaction [[sodium aescinate affects glutathione metabolic process] which results in decreased abundance of Glutathione], in Kidney (PMID 38364601)
- ferrostatin-1 inhibits the reaction [sodium aescinate results in increased membrane lipid catabolic process], in Kidney (PMID 38364601)
- sodium aescinate results in increased membrane lipid catabolic process, in Kidney (PMID 38364601)
- Dimethyl Fumarate inhibits the reaction [sodium aescinate results in increased negative regulation of glutathione peroxidase activity], in Kidney (PMID 38364601)
- ferrostatin-1 inhibits the reaction [sodium aescinate results in increased negative regulation of glutathione peroxidase activity], in Kidney (PMID 38364601)
- sodium aescinate results in increased negative regulation of glutathione peroxidase activity, in Kidney (PMID 38364601)
- Sodium Selenite inhibits the reaction [sodium aescinate results in increased negative regulation of glutathione peroxidase activity], in Kidney (PMID 38364601)
- sodium aescinate results in increased positive regulation of ferroptosis, in Kidney (PMID 38364601)
